Pathway figure: Oxidative stress induced lung cancer and COPD
Paper: Oxidative stress induced lung cancer and COPD: opportunities for epigenetic therapy. Matthew W Lawless, et al. J Cell Mol Med. 2009 Sep;13(9a):2800-2821. PMC4498937, F1
Possible Homo sapiens genes, matched automatically to the figure's text: HDAC6, SIRT6, HDAC11, HDAC10, HDAC5, HDAC8, SIRT1, SIRT2, SIRT7, SIRT5, SIRT4, SIRT3, HDAC7, HDAC2, HDAC9, HDAC3, HDAC4, HDAC1, TSTD1

Caption: The concept. Overview of the balance between oxidative stress response mechanisms, critical regulators such as lysine acetyltransferases and HDACs and the NFκB pathway in the lung. Perturbations to any of these could lead to aberrant epigenetic regulation of pathways critical to the cells response to oxidative stress, and may lead to COPD or NSCLC.
